SIGLEC1 (Homo sapiens): relations recorded in Comparative Toxicogenomics Database
Pathway Commons computed the links between genes from records about chemicals. Many just mean that two genes share a chemical or a treatment in the cited papers.

SIGLEC1 has its expression controlled by IFNA1 [PMID 20370541]; IFNA13 [PMID 20370541].
SIGLEC1 is affected by 5-fluorouracil [PMID 16391804]; O-methyleugenol [PMID 32234424]; all-trans-retinoic acid [PMID 33167477]; amphotericin B [PMID 28534445]; benzo[a]pyrene [PMID 22228805, 27901495, 32234424]; coumarin [PMID 35688186]; irinotecan [PMID 16391804]; nickel atom [PMID 25583101]; sodium arsenite [PMID 29301061]; valproic acid [PMID 29154799]; zidovudine [PMID 20370541]; zoledronic acid [PMID 28871336].